EC 2.5.1.115: homogentisate phytyltransferase (BRENDA)
Synonyms: At2g18950, HPT, HPT1, RTD1, slr1736, SynHPT, VTE2, VTE2-1, VTE2-2, VTE2.1
BRENDA pathways: vitamin E metabolism
KEGG pathways: Biosynthesis of secondary metabolites; Ubiquinone and other terpenoid-quinone biosynthesis
MetaCyc pathways: vitamin E biosynthesis (tocopherols); vitamin E biosynthesis (tocotrienols)

Sadre, R.; Gruber, J.; Frentzen, M. Characterization of homogentisate prenyltransferases involved in plastoquinone-9 and tocochromanol biosynthesis (2006), FEBS Lett., 580, 5357-5362.
Organisms: Arabidopsis thaliana, Synechocystis sp.
Protein: HPT1 (Q8VWJ1) [Arabidopsis thaliana]; slr1736 (P73726) [Synechocystis sp.]
Substrates and products: geranylgeranyl diphosphate + homogentisate -> diphosphate + 2-methyl-6-geranylgeranylbenzene-1,4-diol + CO2 [Arabidopsis thaliana, Synechocystis sp.]; enzyme is more active with phythyl diphosphate than with geranylgeranyl diphosphate but inactive with solanesyl diphosphate or farnesyl diphosphate [Arabidopsis thaliana, Synechocystis sp.]; phytyl diphosphate + homogentisate -> diphosphate + 2-methyl-6-phytylbenzene-1,4-diol + CO2 [Arabidopsis thaliana, Synechocystis sp.]
Metals and ions: Co2+ (5-10fold less stimulation than Mg2+) [Synechocystis sp.]; Mg2+ (best activator, optimum concentration 2 mM) [Synechocystis sp.]; Mn2+ (5-10fold less stimulation than Mg2+) [Synechocystis sp.]; divalent cation required [Synechocystis sp.]
Activators (+): n-dodecyl beta-D-maltoside (stimulation at low concentration, strong inhibition above 0.1 mM) [Synechocystis sp.]
Inhibitors (-): n-dodecyl beta-D-maltoside (stimulation at low concentration, strong inhibition above 0.1 mM) [Synechocystis sp.]
KM: 0.001 mM for (2E,7R,11R)-3,7,11,15-tetramethylhexadec-2-en-1-yl trihydrogen diphosphate (pH 7.5, 28°C) [Synechocystis sp.]; 0.006 mM for homogentisate (pH 7.5, 28°C) [Synechocystis sp.]
Localisation: membrane [Arabidopsis thaliana, Synechocystis sp.]
pH optimum: 7.5 [Arabidopsis thaliana, Synechocystis sp.]
Names used: At2g18950 [Arabidopsis thaliana]; HPT [Arabidopsis thaliana, Synechocystis sp.]; slr1736 (locus name) [Synechocystis sp.]; VTE2-1 [Arabidopsis thaliana]

Collakova, E.; DellaPenna, D. Isolation and functional analysis of homogentisate phytyltransferase from Synechocystis sp. PCC 6803 and Arabidopsis (2001), Plant Physiol., 127, 1113-1124.
Organisms: Arabidopsis thaliana, Synechocystis sp.
Protein: HPT1 (Q8VWJ1) [Arabidopsis thaliana]; slr1736 (P73726) [Synechocystis sp.]
Natural substrates and products: phytyl diphosphate + homogentisate -> diphosphate + 2-methyl-6-phytylbenzene-1,4-diol + CO2 (the enzyme is involved in the biosynthesis of the vitamin E tocopherols) [Arabidopsis thaliana, Synechocystis sp.]
Substrates and products: geranylgeranyl diphosphate + homogentisate -> diphosphate + 6-geranylgeranyl-2-methylbenzene-1,4-diol + CO2 (about 18% of the activity with phythyldiphosphate) [Synechocystis sp.]; geranylgeranyl diphosphate + homogentisate -> ? [Synechocystis sp.]; no substrate: solanesyl diphosphate [Synechocystis sp.]; phytyl diphosphate + homogentisate -> diphosphate + 2-methyl-6-phytylbenzene-1,4-diol + CO2 (preferred substrate) [Synechocystis sp.]; phytyl diphosphate + homogentisate -> diphosphate + 2-methyl-6-phytylbenzene-1,4-diol + CO2 (no activity with geranylgeranyl diphosphate, no activity with solanesyl diphosphate) [Arabidopsis thaliana]; phytyl diphosphate + homogentisate -> diphosphate + 2-methyl-6-phytylbenzene-1,4-diol + CO2 (phytyl diphosphate and homogentisate are the preferred substrates in vito, no activity with solanesyl diphosphate) [Synechocystis sp.]
Function: malfunction (disruption of Synechocystis sp. PCC 6803 HPT function causes an absence of tocopherols without affecting plastoquinone-9 levels, indicating that separate polyprenyltransferases exist for tocopherol and plastoquinone synthesis in Synechocystis sp. PCC 6803) [Synechocystis sp.]; physiological function (the enzyme is involved in the biosynthesis of the vitamin E tocopherols. Tocopherol functions to limit lipid oxidation during seed desiccation, quiescence and germination and early seedling development. Protects thylakoid membrane lipids from photooxidation and is required for low-temperature adaptation) [Arabidopsis thaliana, Synechocystis sp.]; physiological function (SLR1736 gene disruption does not lead to significant differences in cellular plastoquinone, phylloquinone, and chlorophyll levels, but causes absence of tocopherols without affecting plastoquinone-9 levels) [Synechocystis sp.]
Localisation: membrane (membrane-bound) [Arabidopsis thaliana, Synechocystis sp.]
Cloning: expression in Escherichia coli [Arabidopsis thaliana, Synechocystis sp.]
Names used: HPT [Arabidopsis thaliana]; SynHPT [Synechocystis sp.]; VTE2 [Arabidopsis thaliana, Synechocystis sp.]

Harish, M.; Dachinamoorthy, P.; Balamurugan, S.; Bala Murugan, S.; Sathishkumar, R. Overexpression of homogentisate phytyltransferase (HPT) and tocopherol cyclase (TC) enhances alpha-tocopherol content in transgenic tobacco (2013), Biol. Plant., 57, 395-400.
Organisms: Arabidopsis thaliana
Protein: HPT1 (Q8VWJ1)
Localisation: chloroplast
Application: synthesis (constitutive expression of genes encoding homogentisate phytyltransferase HPT and tocopherol cyclase TC individually and in combination in tobacco. The alpha-tocopherol content in transgenic tobacco plants expressing HPT, TC, and both HPT and TC is increased by 5.4-, 4.0-, and 7.1fold, respectively, when compared to the wild type)
Names used: HPT1

Seo, Y.S.; Kim, S.J.; Harn, C.H.; Kim, W.T. Ectopic expression of apple fruit homogentisate phytyltransferase gene (MdHPT1) increases tocopherol in transgenic tomato (Solanum lycopersicum cv. Micro-Tom) leaves and fruits (2011), Phytochemistry, 72, 321-329.
Organisms: Malus domestica
Function: physiological function (T1 leaves of transgenic tomato plants overexpressing the apple enzyme contain1.8- to 3.6fold and1.6- to 2.9fold higher levels of alpha-tocopherol and gamma-tocopherol, respectively, than those in control plants. The levels of alpha-tocopherol and gamma-tocopherol in T1 fruits increases up to 1.7fold and 3.1fold, respectively)
Source tissue: fruit (gene expression level gradually decreases during fruit ripening, reaching a background level in ripened apple fruits)
Names used: HPT1

Zhang, C.; Cahoon, R.E.; Hunter, S.C.; Chen, M.; Han, J.; Cahoon, E.B. Genetic and biochemical basis for alternative routes of tocotrienol biosynthesis for enhanced vitamin E antioxidant production (2013), Plant J., 73, 628-639.
Organisms: Arabidopsis thaliana
Protein: HPT1 (Q8VWJ1)
Natural substrates and products: geranylgeranyl diphosphate + homogentisate -> diphosphate + 2-methyl-6-geranylgeranylbenzoquinol + CO2; recombinant Arabidopsis thaliana HPT preferentially catalyzes in vitro production of the tocotrienol precursor geranylgeranyl benzoquinol only when presented with high molar ratios of geranylgeranyl diphosphate:phytyl diphosphate; phytyl diphosphate + homogentisate -> diphosphate + 2-methyl-6-phytylbenzoquinol + CO2
Function: physiological function (an Arabidopsis thalina that accumulates tocotrienols and homogentisate by co-expression of Arabidopsis thaliana hydroxyphenylpyruvate dioxygenase and Escherichia coli bi-functional chorismate mutase/prephenate dehydrogenase loses tocotrienol production when crossed into the vte2-1 HPT null mutant. Hydroxyphenylpyruvate dioxygenase/TyrA-induced tocotrienol production requires HPT and occurs upon enrichment of geranylgeranyl diphosphaterelative to phytyl diphosphate in prenyl diphosphate pools)
Names used: HPT1; VTE2-1

Savidge, B.; Weiss, J.D.; Wong, Y.H.; Lassner, M.W.; Mitsky, T.A.; Shewmaker, C.K.; Post-Beittenmiller, D.; Valentin, H.E. Isolation and characterization of homogentisate phytyltransferase genes from Synechocystis sp. PCC 6803 and Arabidopsis (2002), Plant Physiol., 129, 321-332.
Organisms: Arabidopsis thaliana, Synechocystis sp.
Protein: HPT1 (Q8VWJ1) [Arabidopsis thaliana]; slr1736 (P73726) [Synechocystis sp.]
Substrates and products: phytyl diphosphate + homogentisate -> diphosphate + 2-methyl-6-phytylbenzene-1,4-diol + CO2 [Arabidopsis thaliana, Synechocystis sp.]
Function: physiological function (a null mutant obtained by insertional inactivation does not accumulate tocopherols, and is rescued by the Arabidopsis HPT1 ortholog. The membrane fraction of wild-type Synechocystis sp. PCC 6803 is capable of catalyzing the phytylation of homogentisate, whereas the membrane fraction from the slr1736 null mutant is not) [Synechocystis sp.]; physiological function (a Synechocystis sp. PCC 6803 homogentisate phytyltransferase null mutant is rescued by the Arabidopsis HPT1 ortholog. Antisense expression of HPT1 in Arabidopsis results in reduced seed tocopherol levels, whereas seed-specific sense expression results in increased seed tocopherol levels) [Arabidopsis thaliana]
Localisation: membrane [Arabidopsis thaliana, Synechocystis sp.]

Collakova, E.; DellaPenna, D. Homogentisate phytyltransferase activity is limiting for tocopherol biosynthesis in Arabidopsis (2003), Plant Physiol., 131, 632-642.
Organisms: Arabidopsis thaliana
Protein: HPT1 (Q8VWJ1)
Function: physiological function (in leaves, isoform HPT1 constitutive overexpression results in a 10fold increase in HPT specific activity and a 4.4fold increase in total tocopherol content relative to wild type. In seeds, HPT1 overexpression results in a 4fold increase in HPT specific activity and a total seed tocopherol content that is 40% higher than wild type, primarily because of an increase in gamma-tocopherol content. This enlarged pool of gamma-tocopherol is almost entirely converted to alpha-tocopherol by crossing HPT1 overexpressing plants with lines constitutively overexpressing gamma-tocopherol methyltransferase. Seed of the resulting double-overexpressing lines displays a 12fold increase in vitamin E activity relative to wild type)
Localisation: chloroplast
Application: nutrition (in leaves, isoform HPT1 constitutive overexpression results in a 10fold increase in HPT specific activity and a 4.4fold increase in total tocopherol content relative to wild type. In seeds, HPT1 overexpression results in a 4fold increase in HPT specific activity and a total seed tocopherol content that is 40% higher than wild type, primarily because of an increase in gamma-tocopherol content. This enlarged pool of gamma-tocopherol is almost entirely converted to alpha-tocopherol by crossing HPT1 overexpressing plants with lines constitutively overexpressing gamma-tocopherol methyltransferase. Seed of the resulting double-overexpressing lines displays a 12fold increase in vitamin E activity relative to wild type)

Collakova, E.; DellaPenna, D. The role of homogentisate phytyltransferase and other tocopherol pathway enzymes in the regulation of tocopherol synthesis during abiotic stress (2003), Plant Physiol., 133, 930-940.
Organisms: Arabidopsis thaliana
Protein: HPT1 (Q8VWJ1)
Function: physiological function (abiotic stress results in an 18 and 8fold increase in total tocopherol content in wild-type and isoform HPT1 overexpressing leaves, respectively, with tocopherol levels in the ovrexpressing strain being 2- to 4fold higher than wild type at all experimental time points. Increased total tocopherol levels correlate with elevated HPT mRNA levels and HPT specific activity, suggesting that HPT activity limits total tocopherol synthesis during abiotic stress. Overexpression of gamma-tocopherol methyltransferase in the HPT1 overexpression strain results in nearly complete conversion of gamma- and delta-tocopherols to alpha- and beta-tocopherols)
Expression: up-regulated (abiotic stress results in an 18 and 8fold increase in total tocopherol content in wild-type and isoform HPT1 overexpressing leaves, respectively, with tocopherol levels in the ovrexpressing strain being 2- to 4fold higher than wild type at all experimental time points. Increased total tocopherol levels correlate with elevated HPT mRNA levels and HPT specific activity)
Source tissue: leaf

Venkatesh, T.V.; Karunanandaa, B.; Free, D.L.; Rottnek, J.M.; Baszis, S.R.; Valentin, H.E. Identification and characterization of an Arabidopsis homogentisate phytyltransferase paralog (2006), Planta, 223, 1134-1144.
Organisms: Arabidopsis thaliana
Protein: HST (Q1ACB3) (isoform VTE2-2)
Function: physiological function (seed-specific expression of isoform VTE2-2 in Arabidopsis results in increased seed-tocopherol levels)
Source tissue: callus; inflorescence; leaf (preferential expression); root; silique
Names used: VTE2-2

Espinoza, A.; San Martin, A.; Lopez-Climent, M.; Ruiz-Lara, S.; Gomez-Cadenas, A.; Casaretto, J.A. Engineered drought-induced biosynthesis of alpha-tocopherol alleviates stress-induced leaf damage in tobacco (2013), J. Plant Physiol., 170, 1285-1294.
Organisms: Solanum chilense
Function: physiological function (transgenic tobacco plants expressing VTE2 under the control of stress-inducible promoters show increased levels of alpha-tocopherol when exposed to drought conditions. The accumulation of alpha-tocopherol correlates with higher water content and increased photosynthetic performance and less oxidative stress damage)
Application: agriculture (stress-induced expression of VTE2 can be used to increase the vitamin E content and to diminish detrimental effects of environmental stress in plants)
Names used: VTE2.1

Galvez-Valdivieso, G.; Cardenosa, R.; Pineda, M.; Aguilar, M. Homogentisate phytyltransferase from the unicellular green alga Chlamydomonas reinhardtii (2015), J. Plant Physiol., 188, 80-88.
Organisms: Chlamydomonas reinhardtii
Protein: CHLRE_09g414000v5 (A0A078LN07)
Expression: isoform Hpt1 is strongly regulated by dark and low-temperature. Under the same treatments, alpha-tocopherol increases in cultures exposed to darkness or heat, whereas gamma-tocopherol does it in low temperature
Localisation: chloroplast; membrane (of chloroplast)
Post-translational modification: proteolytic modification (sequence contains a 19 amin acid plastidic transit peptide)
Subunits: x * 32744, including transit peptide, x * 30974, without transit peptide, calculated
Molecular weight: 30974 Da (functional protein, after processing a transit peptide with 304 residues)
Names used: HPT1

Kong, S.; Abdullah, S.; Ho, C.; Amiruddin, M. Molecular cloning, gene expression profiling and in silico sequence analysis of Vitamin E biosynthetic genes from the oil palm (2016), Plant Gene, 5, 100-108.
Organisms: Elaeis guineensis, Elaeis oleifera
Protein: W8P019 [Elaeis guineensis]; W8NZU5 [Elaeis oleifera]
Expression: enzyme is constitutively expressed in all analyzed tissues except in kernel 15 weeks after anthesis. Enzyme is highly expressed at the fruit ripening stage of 17 weeks after anthesis [Elaeis guineensis, Elaeis oleifera]
Subunits: x * 44400, calculated [Elaeis guineensis, Elaeis oleifera]
Molecular weight: 44400 Da [Elaeis guineensis, Elaeis oleifera]
pI: 9.5 (calculated) [Elaeis guineensis, Elaeis oleifera]
Names used: HPT [Elaeis guineensis, Elaeis oleifera]

Ji, C.Y.; Kim, Y.H.; Kim, H.S.; Ke, Q.; Kim, G.W.; Park, S.C.; Lee, H.S.; Jeong, J.C.; Kwak, S.S. Molecular characterization of tocopherol biosynthetic genes in sweetpotato that respond to stress and activate the tocopherol production in tobacco (2016), Plant Physiol. Biochem., 106, 118-128.
Organisms: Ipomoea batatas, Ipomoea batatas Lam
Expression: the expression patterns of the five tocopherol biosynthetic genes vary in different plant tissues and under different stress conditions. All five genes are highly expressed in leaf tissues, whereas 4-hydroxyphenylpyruvate dioxygenase and homogentisate phytyltransferase are highly expressed in the thick roots. The expression patterns of these five genes significantly differ in response to PEG, NaCl and H2O2-mediated oxidative stress. Homogentisate phytyltransferase is strongly induced following PEG treatment [Ipomoea batatas]
Localisation: chloroplast [Ipomoea batatas]

Lu, Y.; Rijzaani, H.; Karcher, D.; Ruf, S.; Bock, R. Efficient metabolic pathway engineering in transgenic tobacco and tomato plastids with synthetic multigene operons (2013), Proc. Natl. Acad. Sci. USA, 110, E623-E632.
Organisms: Synechocystis sp.
Function: physiological function (expression of homogentisate phytyltransferase, tocopherol cyclase, and gamma-tocopherol methyltransferase on a synthetic operon to synthesize vitamin E in leaves of Nicotiana tabacum and Lycopersicum esculentum. Homogentisate phytyltransferase is the limiting enzymatic step in the pathway. An up to tenfold increase in total tocochromanol accumulation is achieved. A light-dependent regulatory link exosts between tocochromanol metabolism and the pathways of photosynthetic pigment biosynthesis)
Names used: VTE2

Sathish, S.; Preethy, K.S.; Venkatesh, R.; Sathishkumar, R. Rapid enhancement of alpha-tocopherol content in Nicotiana benthamiana by transient expression of Arabidopsis thaliana tocopherol cyclase and homogentisate phytyl transferase genes (2018), 3 Biotech, 8, 485 .
Organisms: Arabidopsis thaliana
Protein: HPT1 (Q8VWJ1)
Natural substrates and products: phytyl diphosphate + homogentisate -> diphosphate + 2-methyl-6-phytylbenzene-1,4-diol + CO2
Localisation: chloroplast membrane
Cloning: co-expressed with tocopherol cyclase in Nicotiana benthamiana leaves
Application: agriculture (the transient expression of the enzyme gene enhances the vitamin E levels in transgenic Nicotiana tabacum leaves. The stable expression of the enzyme gene is an efficient strategy to enhance vitamin E biosynthesis in agricultural crop breeding)
Names used: HPT

Wunnakup, T.; Vimolmangkang, S.; De-Eknamkul, W. Transient expression of the homogentisate phytyltransferase gene from Clitoria ternatea causes metabolic enhancement of alpha-tocopherol biosynthesis and chlorophyll degradation in tomato leaves (2018), J. Plant Biochem. Biotechnol., 27, 55-67 .
Organisms: Clitoria ternatea
Protein: A0A1L2BI34
Natural substrates and products: phytyl diphosphate + homogentisate -> diphosphate + 2-methyl-6-phytylbenzene-1,4-diol + CO2
Localisation: chloroplast
Source tissue: leaf
Subunits: x * 45580, calculated from amino acid sequence
pI: 9.5 (calculated from amino acid sequence)
Cloning: expressed in Solanum lycopersicum leaves
Names used: HPT

Zhang, Y.; Liu, K.; Zhu, X.; Wu, Y.; Zhang, S.; Chen, H.; Ling, J.; Wang, Y.; Fang, X. Rice tocopherol deficiency 1 encodes a homogentisate phytyltransferase essential for tocopherol biosynthesis and plant development in rice (2018), Plant Cell Rep., 37, 775-787 .
Organisms: Oryza sativa
Natural substrates and products: phytyl diphosphate + homogentisate -> diphosphate + 2-methyl-6-phytylbenzene-1,4-diol + CO2
Function: physiological function (the enzyme catalyzes a key step in rice tocopherol biosynthesis, confers cold tolerance and regulates rice development by affecting the accumulation of DELLA protein SLENDER RICE1)
Localisation: chloroplast
Source tissue: leaf; leaf sheath; seedling
Names used: HPT; RTD1 (gene name, Rice tocopherol deficiency 1)